An enzyme class
Reactions measured:
- S-Adenosyl-L-methionine + 5-Hydroxyferulate <-> S-Adenosyl-L-homocysteine + Sinapate
- S-Adenosyl-L-methionine + 3,4-Dihydroxy-trans-cinnamate <-> S-Adenosyl-L-homocysteine + Ferulate
- S-Adenosyl-L-methionine + Caffeic aldehyde <-> S-Adenosyl-L-homocysteine + Coniferaldehyde
- S-Adenosyl-L-methionine + Caffeyl alcohol <-> S-Adenosyl-L-homocysteine + Coniferyl alcohol
- S-Adenosyl-L-methionine + 5-Hydroxyconiferaldehyde <-> S-Adenosyl-L-homocysteine + Sinapoyl aldehyde
- S-Adenosyl-L-methionine + 5-Hydroxyconiferyl alcohol <-> S-Adenosyl-L-homocysteine + Sinapyl alcohol
- S-Adenosyl-L-methionine + 5-Hydroxyferuloyl-CoA <-> S-Adenosyl-L-homocysteine + Sinapoyl-CoA
- S-Adenosyl-L-methionine + Caffeate <-> S-Adenosyl-L-homocysteine + Ferulate
- S-Adenosyl-L-methionine + Catechol <-> S-Adenosyl-L-homocysteine + Guaiacol
- S-Adenosyl-L-methionine + Isoeugenol <-> S-Adenosyl-L-homocysteine + Methylisoeugenol
- S-Adenosyl-L-methionine + Eugenol <-> S-Adenosyl-L-homocysteine + Eugenol methyl ether

EC 2.1.1.68, caffeate O-methyltransferase (SABIO-RK enzyme)
Other names: S-adenosyl-L-methionine:3,4-dihydroxy-trans-cinnamate 3-O-methyltransferase; caffeate methyltransferase; caffeate 3-O-methyltransferase; S-adenosyl-L-methionine:caffeic acid-O-methyltransferase
Class: Transferases > Transferring one-carbon groups > Methyltransferases